Relations of Homo sapiens MYT1 in Comparative Toxicogenomics Database, through Pathway Commons
This database curates links between chemicals and genes. Its gene-to-gene pairs are inferred by rule, often only because both genes are linked to the same chemical, so the cited papers may not show a direct effect.

MYT1 has its expression controlled by NOG [PMID 27188386].
MYT1 is affected by (S)-colchicine [PMID 16611024]; 17beta-estradiol [PMID 17268063]; 2-methylcholine [PMID 21179406]; Aflatoxin B2 alpha [PMID 30157460]; CGP 52608 [PMID 28238834]; aflatoxin B1 [PMID 27153756, 30157460]; aristolochic acid A [PMID 33212167]; arsenite(3-) [PMID 23974009]; benzo[a]pyrene [PMID 16120219, 27901495, 30157460]; benzo[e]pyrene [PMID 30157460]; bisphenol A [PMID 17268063]; butanal [PMID 26079696, 30002397]; cryptolepine [PMID 16120219]; dorsomorphin [PMID 27188386]; etoposide [PMID 16120219]; heptanal [PMID 30002397]; hexanal [PMID 30002397]; lead(0) [PMID 19921347, 28903495]; methapyrilene [PMID 30157460]; nocodazole [PMID 16611024]; nonanal [PMID 30002397]; octanal [PMID 30002397]; pentanal [PMID 26079696, 30002397]; permethrin [PMID 37047231]; phenylmercury acetate [PMID 26272509, 27188386].
MYT1 is affected by propanal [PMID 26079696, 30002397]; sodium arsenite [PMID 29301061, 32844245, 36209798]; valproic acid [PMID 25979313, 29154799]; vorinostat [PMID 27188386].
MYT1 is in a complex with RORA.